AT3G14820, GDSL esterase/lipase (Arabidopsis thaliana)

Lipid-related gene in the LIPID MAPS Proteome Database (LMP010298). Gene ID 820711. UniProt Q9LH73.

Alternate names: GDSL esterase/lipase
EC Number: 3.1.1.-
Similarity: Belongs to the 'GDSL' lipolytic enzyme family. {ECO:0000305}.
Subcellular Location: Secreted {ECO:0000305}.
BioCyc pathways: triacylglycerol degradation
GO function: lipase activity (IEA)
GO process: lipid catabolic process (IEA)
GO component: extracellular region (IEA)
Domains: Lipase, GDSL; Lipase, GDSL, active site